SynGO synapse annotation of Slc8a3
GO-CAM causal activity model. Organism: Rattus norvegicus.
Rationale: The paper reports the cloning of the Na+/Ca2+ exchanger NCX3 and characterizes its transporter activity. Figure 6a reports an experiment where the NCX3 mRNA was injected in Xenopus oocytes (control- water injected). Na+ gradient-dependent labelled (45)Ca2+ uptake was measured under the following experimental conditions: -internal Na+ was elevated by incubation with nystatin. - the external solution contained labelled CaCl2 in a K+ medium, in the absence of external Na+. Figure 6b presents the results of a similar experiment but in BHK cells. The cells were transfected with the NCX3 DNA (control - non transfected cells). The specific Na+-dependent uptake of (45)Ca2+ is plotted. Under these conditions, the labeled Ca2+ uptake was larger than in the control. Background uptake levels were estimated by exchanging the external K+ ions for Na+, thereby eliminating the Na+ gradient which is necessary for Ca2+ uptake. Taken together, the experiment demonstrates that the identified cDNA codes for a Na+/Ca2+ exchanger. rule: NAS_MFCC-BP rationale: Protein has 'calcium:sodium antiporter activity (GO:0005432)' and is localized in the presynaptic membrane (show with high-resolution technique). The inference to term 'calcium:cation antiporter activity involved in regulation of postsynaptic cytosolic calcium ion levels (GO:1905060)' is trivial and non-controversial. Pinf_CC: [P70549] SynGO ID 843 (PMID:16914199, EM). Experimental description: A unique exchanger clone from a rat brain cDNA library was isolated. * 'Therefore, we subcloned a poly(A)1-containing fragment of DNA into the BglII-NotI site of pIII (Fig. 1). This replaced most of the original NCX3 39-UTR with the 39-UTR derived from the SGLT1 (Na1-glucose cotransporter) clone (Hediger et al., 1987)' as described previously (Li et al., 1994). The

Annotated activities:
1. calcium:monoatomic cation antiporter activity involved in regulation of postsynaptic cytosolic calcium ion concentration, enabled by Slc8a3 [author statement without traceable support, cell-based assay, over expression analysis, transport assay: PMID 8798769]

Gene products: Slc8a3